Insulin receptor mediated signaling

Organism: Drosophila melanogaster
Source: Reactome R-DME-110526

The insulin/IGF-like signaling (IIS) and TOR pathways are responsible for conveying nutrient signals and regulating growth in Drosophila. Activation of the IIS pathway occurs when insulin-like peptides bind the insulin receptor. Activation of the TOR signaling pathway occurs in the presence of amino acids via an unknown mechanism.
Together, these pathways coordinate cell-autonomous and non cell-autonomous growth responses to nutrients. The exact way these two signaling pathways are coordinated and their outputs balanced are not understood.

Part of: Drosophila signaling pathways
Sub-pathways:
- TOR signaling pathway
- Insulin signaling pathway

Members (sub-pathways included) (23): Akt, Ilp1, Ilp2, Ilp3, Ilp4, Ilp5, Ilp6, Ilp7, InR, PDZ-GEF, Pdk1, Pi3K21B, Pi3K92E, Pten, Rheb, S6k, Thor, Tsc1, chico, eIF4E1, foxo, gig, mTor